Curated lipid reactions of one Homo sapiens enzyme (SwissLipids):

1. (6Z,9Z,12Z)-octadecatrienoyl-CoA + H+ + malonyl-CoA => 3-oxo-(8Z,11Z,14Z)-eicosatrienoyl-CoA + CoA + CO2 (RHEA:35380)
2. malonyl-CoA + (5Z,8Z,11Z,14Z)-eicosatetraenoyl-CoA + H+ => 3-oxo-(7Z,10Z,13Z,16Z)-docosatetraenoyl-CoA + CO2 + CoA (RHEA:36476)
3. H+ + (9Z,12Z)-octadecadienoyl-CoA + malonyl-CoA => 3-oxo-(11Z,14Z)-eicosadienoyl-CoA + CoA + CO2 (RHEA:36504)
4. (9Z,12Z,15Z)-octadecatrienoyl-CoA + malonyl-CoA + H+ => 3-oxo-(11Z,14Z,17Z)-eicosatrienoyl-CoA + CO2 + CoA (RHEA:36524)
5. malonyl-CoA + H+ + (6Z,9Z,12Z,15Z)-octadecatetraenoyl-CoA => CO2 + 3-oxo-(8Z,11Z,14Z,17Z)-eicosatetraenoyl-CoA + CoA (RHEA:35392)
6. (11Z)-octadecenoyl-CoA + malonyl-CoA + H+ => CoA + CO2 + 3-oxo-(13Z)-eicosenoyl-CoA (RHEA:39680)
7. (9Z)-hexadecenoyl-CoA + malonyl-CoA + H+ => CO2 + CoA + 3-oxo-(11Z)-octadecenoyl-CoA (RHEA:39676)
8. (5Z,8Z,11Z,14Z,17Z)-eicosapentaenoyl-CoA + malonyl-CoA + H+ => CO2 + CoA + 3-oxo-(7Z,10Z,13Z,16Z,19Z)-docosapentaenoyl-CoA (RHEA:36484)
9. malonyl-CoA + H+ + (9Z)-octadecenoyl-CoA => CoA + CO2 + 3-oxo-(11Z)-eicosenoyl-CoA (RHEA:36512)

Together, these records describe ELOVL5 (Very long chain fatty acid elongase 5, Q9NYP7), Homo sapiens.